Relations of Homo sapiens HGSNAT in KEGG, through Pathway Commons
The pairs below are inferred automatically from reactions and complexes. Any citations are for those, not for the pair itself.

HGSNAT catalyses a step that follows the step catalysed by ACAA1 [PMID 6766863, 11330072]; DLAT; GCAT.
HGSNAT catalyses a step that precedes the step catalysed by AACS; AASDHPPT; ACAA1 [PMID 6766863, 11330072]; AWAT2; CPT1A [PMID 9691089]; CPT1B [PMID 9344464]; CPT1C; CPT2 [PMID 1528846]; DLAT; ELOVL6; GCAT; SOAT1.